TBP (Homo sapiens): relations recorded in Comparative Toxicogenomics Database
Pathway Commons computed the links between genes from records about chemicals. Many just mean that two genes share a chemical or a treatment in the cited papers.

TBP is affected by Arsenic Trioxide [PMID 26046465]; Benzo[ghi]perylene [PMID 35182551]; N(alpha)-methyl-L-tryptophan [PMID 31054353]; aflatoxin B1 [PMID 27153756]; all-trans-retinoic acid [PMID 33167477]; cyclosporin A [PMID 27989131]; deoxynivalenol [PMID 33890134]; doxorubicin [PMID 29803840]; ozone [PMID 23033980]; rotenone [PMID 33512557]; sunitinib [PMID 31533062]; valproic acid [PMID 25979313].
TBP is in a complex with GTF2B [PMID 2247058, 9159119, 9305922, 9710619, 10619841, 11149922 and 1 more].